Pathway figure: Functional module of the CXC chemokine pathway uniquely identified by NeMo
Paper: NeMo: Network Module identification in Cytoscape. Corban G Rivera, et al. BMC Bioinformatics. 2010;11(Suppl 1):S61-S61. PMC3009535, Figure 3
Possible Homo sapiens genes, matched automatically to the figure's text: GNA12, PLA2G3, PLA2G2A, PLA2G2F, PLA2G10, PLA2G6, PLA2G2E, PLA2G5, PLA2G2D, PLA2G4A, PRKCA, GNA13, PRKCD, GNA11

Caption: A functional module of the CXC chemokine pathway uniquely identified by NeMo. A collection of 12 proteins from the glycine, serine and threonine metabolic pathway. The family of proteins can be identified visually, but is often missed by automatic network module identification algorithms because they form an independent set in the CXC chemokine pathway.
